Curated chemical-gene interactions, Comparative Toxicogenomics Database
Organism: Mus musculus

The compound metabolite results in increased expression of mRNA:
- Acox1, Fabp4 (PMID 23014847)

The compound results in decreased expression of protein:
- Bdnf, Dlg4 (PMID 34784780)

The compound results in increased expression of protein:
- Eif2ak3, Hspa5 (PMID 34784780)

The compound metabolite results in increased expression of protein:
- Plin1 (PMID 23014847)

Interactions in context:
- Curcumin inhibits the reaction [the compound results in increased expression of EIF2AK3 protein] (PMID 34784780)
- PPARG mutant form inhibits the reaction [the compound metabolite results in increased expression of FABP4 mRNA] (PMID 23014847)
- Curcumin inhibits the reaction [the compound results in increased expression of HSPA5 protein] (PMID 34784780)

Effects on cell and tissue processes:
- the compound affects glutathione metabolic process, in Hippocampus (PMID 34784780)
- [the compound affects glutathione metabolic process] which results in decreased abundance of Glutathione, in Hippocampus (PMID 34784780)
- Curcumin inhibits the reaction [[the compound affects glutathione metabolic process] which results in decreased abundance of Glutathione], in Hippocampus (PMID 34784780)
- the compound results in increased lipid oxidation, in Hippocampus (PMID 34784780)
- [the compound results in increased lipid oxidation] which results in increased abundance of Malondialdehyde, in Hippocampus (PMID 34784780)
- Curcumin inhibits the reaction [[the compound results in increased lipid oxidation] which results in increased abundance of Malondialdehyde], in Hippocampus (PMID 34784780)

Compound: bis(2-ethylhexyl) 2,3,4,5-tetrabromophthalate (MeSH C576262)
